A biosynthetic gene cluster
Organism: Aspergillus nanangensis (NCBI taxon 2582783)
Biosynthetic class: other ('Alkaloid')
Locus: MT024570.1, positions 544-17968. Evidence linking the locus to the compound: Heterologous expression; Enzymatic assays
Annotation: completeness unknown, quality questionable.

Genes, in cluster order
- nanB (FE257_001449, QIQ51362.1; 417 aa, - strand): hypothetical protein
- nanC (FE257_001450, QIQ51363.1; 410 aa, - strand): hypothetical protein
- nanD (FE257_001451, QIQ51364.1; 435 aa, + strand): hypothetical protein. predicted role: biosynthetic; domains dmat
- nanA (FE257_001452, QIQ51365.1; 2486 aa, - strand): hypothetical protein. predicted role: biosynthetic; domain order AMP-binding - PCP - Condensation_DCL - AMP-binding - PCP - Condensation_DCL - PCP
- nanE (FE257_001453, QIQ51366.1; 405 aa, - strand): hypothetical protein. predicted role: biosynthetic, additional
- nanF (FE257_013097, QIQ51367.1; 459 aa, - strand): hypothetical protein. predicted role: other

References: PMID 32182055, doi:10.1021/jacs.0c01605

This cluster makes Nanangelenin A (MIBiG BGC0002199).

Compounds
- Nanangelenin A: C25H27N3O5, 449.1950 Da; SMILES CC(=O)ON(C1=CC=CC=C1C(=O)N[C@H]2CC(=O)C3=CC=CC=C3N(C2=O)C)C(C)(C)C=C; bioactivity: Cytotoxicity; structure evidence: NMR [doi:10.1021/jacs.0c01605]; database ids npatlas:NPA032972